Target: GNAS
Organism: Homo sapiens
Identifier: Q5JWF2
Protein name: Guanine nucleotide-binding protein G(s) subunit alpha isoforms XLas

Regulation collected from pathway and interaction resources:
1. GNB1 (Guanine nucleotide-binding protein G(I)/G(S)/G(T) subunit beta-1) inhibits GNAS [HINT, Lit-BM-17, SPIKE, Wang; PMID 15782186, 28437792, 29466332, 29726815, 30209400, 31080070, 31740855, 31915381, 32004469, 32047270, 32076264, 32193322, 32219215, 32296767, 32371397, 32690941, 32698187, 32724086, 32732395, 32807782, 32811827, 33027691, 33177239, 33264604, 33571431, 33571432, 33811074, 33858992, 33957078, 33961781, 34020960, 34083522, 34260945, 34433901, 34547628, 34711980, 34916631, 34937906, 35013280, 35271311, 35324283, 35333651, 35418677, 35418678, 35418679, 35672283, 35676276, 35687690, 35714614, 35858343, 35940204, 35940205, 35970999, 35982227, 36108005, 36385145, 36396650, 36563137, 36575181, 36593162, 36639690, 36721851, 36922591, 37001505, 37051308, 37148874, 37292845, 37327704, 37461561, 37478163, 37537379, 37737235, 37935376, 37935377, 37945893, 37973972, 38048360, 38062020, 38065938, 38182578, 38298116, 38335293, 38376112, 38418462, 38480881, 38603770, 38744983, 26186194, 16189514]
2. GLP1R (Glucagon-like peptide 1 receptor) activates GNAS [HINT, KEGG, SIGNOR; PMID 26272612, 29466332, 31915381, 32690941, 32724086, 33027691, 33177239, 33957078, 34145245, 34260945, 34547628, 34937906, 35013280, 35217653, 38346960, 35065096]
3. ADRB2 (Beta-2 adrenergic receptor) activates GNAS [BioGRID, CA1, HINT, KEGG, KEGG-MEDICUS, Lit-BM-17, SIGNOR, Wang; PMID 12036966, 6149763, 15782186, 31740855, 32655881, 38480881, 23798571, 14500986, 31160049]
4. DRD1 (Dopamine receptor D1) activates GNAS [CA1, HINT, KEGG, KEGG-MEDICUS, SIGNOR, Wang; PMID 1832710, 2898118, 33571431, 33571432, 33750903, 35676276, 35687690, 31160049]
5. GCGR (Glucagon receptor) activates GNAS [HINT, HPRD, KEGG, SIGNOR, Wang; PMID 1908089, 32193322, 32371397, 32732395, 35217653, 37001505, 37549266, 12626323]
6. PTGIR (Prostacyclin receptor) activates GNAS [BioGRID, HINT, HPRD, KEGG, Lit-BM-17, SIGNOR; PMID 11895442, 16114876, 16352729, 16460020, 12488443, 38335293, 31160049]
7. MC4R (Melanocortin receptor 4) activates GNAS [HINT, SIGNOR; PMID 33858992, 34433901, 34561620, 20371771, 22215617, 31160049]
8. ADORA2A (Adenosine receptor A2a) activates GNAS [CA1, HINT, KEGG, SIGNOR, Wang; PMID 6162091, 8995267, 27462812, 29726815, 31160049]
9. TSHR (Thyrotropin receptor) activates GNAS [HINT, HPRD, KEGG, KEGG-MEDICUS, NetPath, SIGNOR; PMID 35940204, 35940205, 9525885, 17891229, 25878058]
10. ADCYAP1R1 (Pituitary adenylate cyclase-activating polypeptide type I receptor) activates GNAS [HINT, KEGG; PMID 32004469, 32047270, 32157248, 36385145]
11. AVPR2 (Vasopressin V2 receptor) activates GNAS [HINT, HPRD, KEGG, KEGG-MEDICUS, SIGNOR; PMID 15782186, 34020960, 8621513, 31160049]
12. GNAS (Neuroendocrine secretory protein 55) activates GNAS [HINT, HPRD, SPIKE, Wang; PMID 10598591, 17353931, 36170854, 7797570]
13. GNAS (Protein ALEX) activates GNAS [HINT, HPRD, SPIKE, Wang; PMID 10598591, 17353931, 36170854, 7797570]
14. GNAS (Guanine nucleotide-binding protein G(s) subunit alpha isoforms short) activates GNAS [HINT, HPRD, SPIKE, Wang; PMID 10598591, 17353931, 36170854, 7797570]
15. HTR6 (5-hydroxytryptamine receptor 6) activates GNAS [HINT, HPRD, SIGNOR, Wang; PMID 11916537, 35714614, 37327704, 31160049]
16. PTH1R (Parathyroid hormone/parathyroid hormone-related peptide receptor) activates GNAS [HINT, KEGG, KEGG-MEDICUS, SIGNOR; PMID 35932760, 37148874, 37286611, 28363951]
17. ADORA2B (Adenosine receptor A2b) activates GNAS [HINT, SIGNOR, Wang; PMID 36563137, 36575181, 31160049]
18. CCKAR (Cholecystokinin receptor type A) activates GNAS [HINT, SIGNOR; PMID 34086670, 35672283, 31160049]
19. CRHR1 (Corticotropin-releasing hormone receptor 1) activates GNAS [HINT, HPRD, KEGG, KEGG-MEDICUS, SIGNOR; PMID 32004469, 10598591, 22869609]
20. GPR119 (Glucose-dependent insulinotropic receptor) activates GNAS [HINT, KEGG, SIGNOR; PMID 35970999, 36396650, 31160049]
21. GPR174 (Probable G protein-coupled receptor 174) activates GNAS [HINT, SIGNOR; PMID 37737235, 38048360, 31160049]
22. HTR4 (5-hydroxytryptamine receptor 4) activates GNAS [CA1, HINT, KEGG, SIGNOR, Wang; PMID 2314390, 35714614, 31160049]
23. PTGER2 (Prostaglandin E2 receptor EP2 subtype) activates GNAS [HINT, KEGG, SIGNOR; PMID 33811074, 16293724, 31160049]
24. PTGER4 (Prostaglandin E2 receptor EP4 subtype) activates GNAS [HINT, SIGNOR; PMID 33264604, 37478163, 31160049]
25. TACR1 (Substance-P receptor) activates GNAS [HINT, SIGNOR; PMID 34711980, 37973972, 31160049]
26. ADRB3 (Beta-3 adrenergic receptor) activates GNAS [HPRD, KEGG, KEGG-MEDICUS, SIGNOR, Wang; PMID 8011597, 31160049]
27. CALCRL (Calcitonin gene-related peptide type 1 receptor) activates GNAS [HINT, KEGG; PMID 30209400, 32296767]
28. GHRHR (Growth hormone-releasing hormone receptor) activates GNAS [HINT, KEGG, KEGG-MEDICUS; PMID 33060564, 34599099]
29. GIPR (Gastric inhibitory polypeptide receptor) activates GNAS [HINT, SIGNOR; PMID 35333651, 35065096]
30. GNGT1 (Guanine nucleotide-binding protein G(T) subunit gamma-T1) inhibits GNAS [HINT, HPRD, Wang; PMID 15368366, 33961781]
31. GNRHR (Gonadotropin-releasing hormone receptor) activates GNAS [KEGG, SIGNOR, SPIKE, Wang; PMID 31160049, 8386608]
32. GPR161 (G protein-coupled receptor 161) activates GNAS [HINT, SIGNOR; PMID 37292845, 23332756]
33. HRH2 (Histamine H2 receptor) activates GNAS [HINT, KEGG, SIGNOR, Wang; PMID 38418462, 31160049]
34. HTR7 (5-hydroxytryptamine receptor 7) activates GNAS [HINT, SIGNOR, Wang; PMID 35714614, 31160049]
35. MC1R (Melanocyte-stimulating hormone receptor) activates GNAS [KEGG, SIGNOR, Wang; PMID 20371771, 31160049]
36. MC3R (Melanocortin receptor 3) activates GNAS [KEGG, SIGNOR; PMID 20371771, 22215617]
37. MC5R (Melanocortin receptor 5) activates GNAS [SIGNOR; PMID 20371771, 31160049]
38. OXTR (Oxytocin receptor) activates GNAS [KEGG, SIGNOR; PMID 30739093, 31160049]
39. PTGDR (Prostaglandin D2 receptor) activates GNAS [HPRD, SIGNOR; PMID 12672054, 31160049]
40. PTGFR (Prostaglandin F2-alpha receptor) activates GNAS [HINT, SIGNOR; PMID 38065938, 31160049]
41. SCTR (Secretin receptor) activates GNAS [HINT, KEGG; PMID 32811827, 33008599]
42. ADORA1 (Adenosine receptor A1) activates GNAS [HPRD, KEGG; PMID 10521440]
43. ADRA1A (Alpha-1A adrenergic receptor) activates GNAS [SIGNOR; PMID 31160049]
44. ADRA1B (Alpha-1B adrenergic receptor) activates GNAS [SIGNOR; PMID 31160049]
45. ADRA1D (Alpha-1D adrenergic receptor) activates GNAS [SIGNOR; PMID 31160049]
46. ADRB1 (Beta-1 adrenergic receptor) activates GNAS [KEGG, SIGNOR, Wang; PMID 31160049]
47. ARRB1 (Beta-arrestin-1) activates GNAS [IntAct, Lit-BM-17, Wang; PMID 23353685]
48. AVPR1A (Vasopressin V1a receptor) activates GNAS [SIGNOR; PMID 31160049]
49. AVPR1B (Vasopressin V1b receptor) activates GNAS [SIGNOR; PMID 31160049]
50. BDKRB1 (B1 bradykinin receptor) activates GNAS [SIGNOR; PMID 31160049]
51. CCKBR (Gastrin/cholecystokinin type B receptor) activates GNAS [SIGNOR; PMID 31160049]
52. DRD5 (Dopamine receptor D5) activates GNAS [SIGNOR, Wang; PMID 31160049]
53. EDNRA (Endothelin-1 receptor) activates GNAS [SIGNOR, Wang; PMID 31160049]
54. EDNRB (Endothelin receptor type B) activates GNAS [SIGNOR; PMID 31160049]
55. F2RL1 (Proteinase-activated receptor 2) activates GNAS [SIGNOR; PMID 31160049]
56. F2RL2 (Proteinase-activated receptor 3) activates GNAS [SIGNOR; PMID 31160049]
57. F2RL3 (Proteinase-activated receptor 4) activates GNAS [SIGNOR; PMID 31160049]
58. FFAR1 (Free fatty acid receptor 1) activates GNAS [SIGNOR; PMID 31160049]
59. FFAR2 (Free fatty acid receptor 2) activates GNAS [SIGNOR; PMID 31160049]
60. FFAR4 (Free fatty acid receptor 4) activates GNAS [SIGNOR; PMID 31160049]
61. FZD3 (Frizzled-3) activates GNAS [HINT, Wang; PMID 38182578]
62. FZD6 (Frizzled-6) activates GNAS [HINT, Wang; PMID 38182578]
63. FZD7 (Frizzled-7) activates GNAS [SIGNOR; PMID 22944199]
64. GHSR (Growth hormone secretagogue receptor type 1) activates GNAS [SIGNOR; PMID 31160049]
65. GNAI1 (Guanine nucleotide-binding protein G(i) subunit alpha-1) inhibits GNAS [ACSN, Wang; PMID 10999941]
66. GPER1 (G protein-coupled estrogen receptor 1) activates GNAS [KEGG, SIGNOR; PMID 10696571]
67. GPR132 (Probable G protein-coupled receptor 132) activates GNAS [SIGNOR; PMID 31160049]
68. GRM1 (Metabotropic glutamate receptor 1) activates GNAS [KEGG, SIGNOR; PMID 20055706]
69. GRM2 (Metabotropic glutamate receptor 2) activates GNAS [SIGNOR; PMID 20055706]
70. GRM3 (Metabotropic glutamate receptor 3) activates GNAS [SIGNOR; PMID 20055706]
71. GRM4 (Metabotropic glutamate receptor 4) activates GNAS [SIGNOR; PMID 20055706]
72. GRM5 (Metabotropic glutamate receptor 5) activates GNAS [SIGNOR; PMID 20055706]
73. GRM6 (Metabotropic glutamate receptor 6) activates GNAS [SIGNOR; PMID 20055706]
74. GRM7 (Metabotropic glutamate receptor 7) activates GNAS [SIGNOR; PMID 20055706]
75. GRM8 (Metabotropic glutamate receptor 8) activates GNAS [SIGNOR; PMID 20055706]
76. GRPR (Gastrin-releasing peptide receptor) activates GNAS [SIGNOR; PMID 31160049]
77. HRH1 (Histamine H1 receptor) activates GNAS [SIGNOR; PMID 31160049]
78. HTR1A (5-hydroxytryptamine receptor 1A) activates GNAS [CA1; PMID 2941565]
79. LHCGR (Lutropin-choriogonadotropic hormone receptor) activates GNAS [HPRD, KEGG, KEGG-MEDICUS; PMID 10493819]
80. LPAR2 (Lysophosphatidic acid receptor 2) activates GNAS [SIGNOR; PMID 31160049]
81. LPAR4 (Lysophosphatidic acid receptor 4) activates GNAS [SIGNOR, Wang; PMID 31160049]
82. LPAR6 (Lysophosphatidic acid receptor 6) activates GNAS [KEGG, SIGNOR; PMID 23182454]
83. MC2R (Adrenocorticotropic hormone receptor) activates GNAS [KEGG, SIGNOR; PMID 20371771]
84. MCHR1 (Melanin-concentrating hormone receptor 1) activates GNAS [SIGNOR; PMID 31160049]
85. MCHR2 (Melanin-concentrating hormone receptor 2) activates GNAS [SIGNOR; PMID 31160049]
86. MDM2 (E3 ubiquitin-protein ligase Mdm2) inhibits GNAS [SIGNOR; PMID 18948082]
87. MRGPRX1 (Mas-related G protein-coupled receptor member X1) activates GNAS [SIGNOR; PMID 31160049]
88. MRGPRX2 (Mas-related G protein-coupled receptor member X2) activates GNAS [SIGNOR; PMID 31160049]
89. MYC (Myc proto-oncogene protein) inhibits GNAS [SPIKE; PMID 17093053]
90. NMBR (Neuromedin-B receptor) activates GNAS [SIGNOR; PMID 31160049]
91. OXGR1 (2-oxoglutarate receptor 1) activates GNAS [SIGNOR; PMID 31160049]
92. P2RY1 (P2Y purinoceptor 1) activates GNAS [SIGNOR; PMID 31160049]
93. P2RY11 (P2Y purinoceptor 11) activates GNAS [KEGG, SIGNOR; PMID 31160049]
94. P2RY2 (P2Y purinoceptor 2) activates GNAS [SIGNOR; PMID 31160049]
95. P2RY6 (P2Y purinoceptor 6) activates GNAS [SIGNOR; PMID 31160049]
96. PTAFR (Platelet-activating factor receptor) activates GNAS [SIGNOR; PMID 31160049]
97. PTGER1 (Prostaglandin E2 receptor EP1 subtype) activates GNAS [SIGNOR, Wang; PMID 31160049]
98. S1PR3 (Sphingosine 1-phosphate receptor 3) activates GNAS [SIGNOR; PMID 31160049]
99. TACR3 (Neuromedin-K receptor) activates GNAS [SIGNOR; PMID 31160049]
100. UTS2R (Urotensin-2 receptor) activates GNAS [SIGNOR; PMID 31160049]
101. Signalling regulators without a cited paper, each activates GNAS: ARRB2, BFAR, CD44, DUSP2, NR1H4, OPN4, OPRM1, PSMG1, SPAG11A, SPAG11B [KEGG]; CHRM1, CHRM3, CHRM5, ESR1, ESR2, GCG, GRK4, HTR5A, IL1A, PRKACB, PRKACG, PRKAR1A, PRKAR1B, PRKAR2A, PRKAR2B, PRKCA, PRKCB, WNT11, WNT4, WNT5A, WNT6 [Wang]; CRHR2, MC2R+MRAP [KEGG-MEDICUS]; FSHR [KEGG, KEGG-MEDICUS]
102. Signalling regulators without a cited paper, each inhibits GNAS: GNAZ [Wang]; PITX2 [Cui2007, Wang]
103. AR (Androgen receptor) regulates transcription of GNAS [HTRIdb; PMID 20610535]
104. FOXP3 (Forkhead box protein P3) regulates transcription of GNAS [HTRIdb; PMID 20554955]
105. GATA1 (Erythroid transcription factor) induces transcription of GNAS [GEREDB, TRRUST, DoRothEA confidence D; PMID 11418466]
106. RUNX2 (Runt-related transcription factor 2) induces transcription of GNAS [ExTRI, NTNU.Curated; PMID 16442859]
107. YY1 (Transcriptional repressor protein YY1) induces transcription of GNAS [ENCODE-distal, ReMap, TRRUST, DoRothEA confidence B; PMID 18458536]
108. Transcription factors without a cited paper, each regulates transcription of GNAS: E2F2 [HOCOMOCO, RegNetwork, TRED, DoRothEA confidence C]; E2F4 [JASPAR, PAZAR, RegNetwork, TRED, DoRothEA confidence A]
109. Small molecules without a cited paper, each acts on GNAS: 3385 [CancerDrugsDB]
110. Binding partners, no direction known: GNAS [HINT, HPRD; PMID 10598591, 17353931, 36170854, 7797570]; NUCB1 [HINT, HPRD; PMID 9647645]; RGS2 [HPRD, SPIKE; PMID 9794454, 16189514]; RIC8B [HINT, HPRD, Lit-BM-17; PMID 12652642, 33961781]; TTC1 [HPRD, InnateDB, SPIKE; PMID 12748287, 16189514]

Intercellular roles and location: adhesion, cell adhesion, ecm, intracellular, plasma membrane, receptor, secreted, transmembrane
SIGNOR pathways: GLP-1 and GIP receptor signaling in PDAC; GPCR_CRC; GPCR_HCC; Glutamatergic synapse; Oxytocin signaling; Thyroid Hormone Metabolism; WNT Signaling
NetPath pathways: Corticotropin-releasing hormone (CRH); Ghrelin; Thyroid-stimulating hormone (TSH)